Regulon: gntR regulon
Species: Escherichia coli K-12 MG1655
Database: CoryneRegNet 7
Regulator gene: b3438, DNA-binding transcriptional repressor GntR

Repressed targets (11):
Operon starting at b4267
  - idnD (b4267), L-idonate 5-dehydrogenase: site GTCAGAAAATTGTTACATTA and CTATGTTACGCATAACGTGA and AATTCTTATCAGTAGAAATA, experimental (RegulonDB)
  - idnT (b4265), L-idonate/5-ketogluconate/gluconate transporter: experimental (RegulonDB)
  - idnO (b4266), 5-keto-D-gluconate 5-reductase: experimental (RegulonDB)
  - idnR (b4264), DNA-binding transcriptional dual regulator IdnR: experimental (RegulonDB)
- gntT (b3415), high-affinity gluconate transporter: site AGATGTTACCCGTATCATTC and TGACGTTACCCATAACAAAT, experimental (RegulonDB)
Operon starting at b1851
  - edd (b1851), phosphogluconate dehydratase: site TTTGTTACGCGTAACAATTG and TCATGTTACCGGTAAAATAA, experimental (RegulonDB)
  - eda (b1850), KHG/KDPG aldolase: experimental (RegulonDB)
- idnK (b4268), D-gluconate kinase, thermosensitive: site TAATGTAACAATTTTCTGAC and TCACGTTATGCGTAACATAG and TATTTCTACTGATAAGAATT, experimental (RegulonDB)
Operon starting at b3413
  - yhgH (b3413), DNA utilization protein YhgH: site ACGGCTTCGGCCATATCAGC, experimental (RegulonDB)
  - nfuA (b3414), iron-sulfur cluster carrier protein NfuA: experimental (RegulonDB)
Operon starting at b3438
  - gntK (b3437), D-gluconate kinase, thermostable: site AAATGTTACGGGTAACTGTT and AACTGTTATCGGTAACATTG, experimental (RegulonDB)
